Equation: mycothiol S-conjugate + H2O = an N-acetyl-L-cysteine-S-conjugate + 1D-myo-inositol 2-amino-2-deoxy-alpha-D-glucopyranoside
Left side:
- mycothiol S-conjugate: CHEBI:59633; formula C17H29N2O12SR, charge 0; SMILES [1*]SC[C@H](NC(C)=O)C(=O)N[C@H]1[C@@H](O[C@@H]2[C@H](O)[C@H](O)[C@@H](O)[C@H](O)[C@H]2O)O[C@H](CO)[C@@H](O)[C@@H]1O
- H2O [water]: CHEBI:15377; formula H2O, charge 0; SMILES O
Right side:
- an N-acetyl-L-cysteine-S-conjugate [S-substituted N-acetyl-L-cysteinate]: CHEBI:58718; formula C5H7NO3SR, charge -1; SMILES [1*]SC[C@H](NC(C)=O)C(=O)[O-]
- 1D-myo-inositol 2-amino-2-deoxy-alpha-D-glucopyranoside [1D-myo-inositol 2-ammonio-2-deoxy-α-D-glucopyranoside]: CHEBI:58886; formula C12H24NO10, charge 1; SMILES [NH3+][C@H]1[C@@H](O[C@@H]2[C@H](O)[C@H](O)[C@@H](O)[C@H](O)[C@H]2O)O[C@H](CO)[C@@H](O)[C@@H]1O
Reaction SMILES (left to right): [1*]SC[C@H](NC(C)=O)C(=O)N[C@H]1[C@@H](O[C@@H]2[C@H](O)[C@H](O)[C@@H](O)[C@H](O)[C@H]2O)O[C@H](CO)[C@@H](O)[C@@H]1O.[H]O[H]>>[1*]SC[C@H](NC(C)=O)C(=O)[O-].[NH3+][C@H]1[C@@H](O[C@@H]2[C@H](O)[C@H](O)[C@@H](O)[C@H](O)[C@H]2O)O[C@H](CO)[C@@H](O)[C@@H]1O
Status: approved, chemically balanced.

Enzymes curated in Swiss-Prot (4 proteins, 4 organisms):
- Mycobacterium tuberculosis (strain ATCC 25618 / H37Rv): mca (P9WJN1; experimental; PMID:10978158, PMID:14556638)
- Mycobacterium tuberculosis (strain CDC 1551 / Oshkosh): mca (P9WJN0; by sequence model)
- Mycolicibacterium smegmatis (strain ATCC 700084 / mc(2)155) (Mycobacterium smegmatis): mca (A0R2W9; by sequence model)
- Streptomyces coelicolor (strain ATCC BAA-471 / A3(2) / M145): mca (Q9ADK0; by sequence model)

Literature: PMID:10978158, PMID:14556638

Enzyme classification: EC 3.5.1.115, mycothiol S-conjugate amidase
Rhea entry RHEA:36543.
